Organism: Mus musculus

Ligands in cell-cell communication lists:
1. Rac1 (Ras-related C3 botulinum toxin substrate 1): listed by Ding 2016

Receptor: Pkn1
Protein name: Serine/threonine-protein kinase N1